Organism: Homo sapiens

Complexes listed under this subunit:
[this subunit] x2, KNL1 x2 [PDB; PDB:3si5]
BUB3, [this subunit], MAD2L2 [KEGG-MEDICUS]
BUB3, [this subunit], MAD2L1 [KEGG-MEDICUS]
[this subunit] x2, PPP2R5C x2 [PDB; PDB:5jja, PDB:5k6s, PDB:5swf]
HT_DM_Cluster270: ZNF207, BUB1, [this subunit] [Compleat; PMID 22036573]
Bub1p/Bub3p complex: BUB1, BUB3, [this subunit] [Compleat, KEGG-MEDICUS, hu.MAP; PMID 10837255]

Subunit: BUB1B